Regulator: SUPT3H (SPT3 homolog, SAGA and STAGA complex component)
Species: Homo sapiens
Database: CollecTRI2
Regulator class: transcription cofactor
Content: signed links from curated resources and from text mining of abstracts (ExTRI2); counts in brackets are statements of an increase or a decrease

Activated targets (3):
- NEDD4L (NEDD4 like E3 ubiquitin protein ligase): TRRUST; PMID 8649367
- SNAI1 (snail family transcriptional repressor 1): ExTRI2; PMID 27531877
- TERT (telomerase reverse transcriptase): ExTRI2 (2 up, 0 down); PMID 24705139, 17967894

Repressed targets (1):
- ADAMTS13 (ADAM metallopeptidase with thrombospondin type 1 motif 13): ExTRI2; PMID 25934476

Targets with no sign in the literature, given a positive sign by the database's default rules (2):
- DDX46 (DEAD-box helicase 46): ExTRI2; PMID 32399566
- LGALS1 (galectin 1): ExTRI2; PMID 15057269
